A drug

[Properties]
Formula: C25H34O8
Exact mass: 462.2254
Mol weight: 462.53

[Efficacy]
Anti-inflammatory, Glucocorticoid receptor agonist

[Targets]
NR3C1 (GR)

[Pathways of the targets]
Neuroactive ligand-receptor interaction (hsa04080)

[Metabolism]
Enzyme: CYP3A

[Class]
Anti-inflammatory
DG01955  Corticosteroid
DG02068  Glucocorticoid
Metabolizing enzyme substrate
DG01633  CYP3A/CYP3A4 substrate

Name of this drug: Hydrocortisone succinate (JP19)
KEGG drug D01442

[Classification]
Anatomical Therapeutic Chemical (ATC) classification > A ALIMENTARY TRACT AND METABOLISM > A01 STOMATOLOGICAL PREPARATIONS > A01A STOMATOLOGICAL PREPARATIONS > A01AC Corticosteroids for local oral treatment > A01AC03 Hydrocortisone
Anatomical Therapeutic Chemical (ATC) classification > A ALIMENTARY TRACT AND METABOLISM > A07 ANTIDIARRHEALS, INTESTINAL ANTIINFLAMMATORY/ANTIINFECTIVE AGENTS > A07E INTESTINAL ANTIINFLAMMATORY AGENTS > A07EA Corticosteroids acting locally > A07EA02 Hydrocortisone
Anatomical Therapeutic Chemical (ATC) classification > C CARDIOVASCULAR SYSTEM > C05 VASOPROTECTIVES > C05A AGENTS FOR TREATMENT OF HEMORRHOIDS AND ANAL FISSURES FOR TOPICAL USE > C05AA Corticosteroids > C05AA01 Hydrocortisone
Anatomical Therapeutic Chemical (ATC) classification > D DERMATOLOGICALS > D07 CORTICOSTEROIDS, DERMATOLOGICAL PREPARATIONS > D07A CORTICOSTEROIDS, PLAIN > D07AA Corticosteroids, weak (group I) > D07AA02 Hydrocortisone
Anatomical Therapeutic Chemical (ATC) classification > D DERMATOLOGICALS > D07 CORTICOSTEROIDS, DERMATOLOGICAL PREPARATIONS > D07X CORTICOSTEROIDS, OTHER COMBINATIONS > D07XA Corticosteroids, weak, other combinations > D07XA01 Hydrocortisone
Anatomical Therapeutic Chemical (ATC) classification > H SYSTEMIC HORMONAL PREPARATIONS, EXCL. SEX HORMONES AND INSULINS > H02 CORTICOSTEROIDS FOR SYSTEMIC USE > H02A CORTICOSTEROIDS FOR SYSTEMIC USE, PLAIN > H02AB Glucocorticoids > H02AB09 Hydrocortisone
Anatomical Therapeutic Chemical (ATC) classification > S SENSORY ORGANS > S01 OPHTHALMOLOGICALS > S01B ANTIINFLAMMATORY AGENTS > S01BA Corticosteroids, plain > S01BA02 Hydrocortisone
Anatomical Therapeutic Chemical (ATC) classification > S SENSORY ORGANS > S01 OPHTHALMOLOGICALS > S01C ANTIINFLAMMATORY AGENTS AND ANTIINFECTIVES IN COMBINATION > S01CB Corticosteroids/antiinfectives/mydriatics in combination > S01CB03 Hydrocortisone
Anatomical Therapeutic Chemical (ATC) classification > S SENSORY ORGANS > S02 OTOLOGICALS > S02B CORTICOSTEROIDS > S02BA Corticosteroids > S02BA01 Hydrocortisone
Drug groups > Anti-inflammatory > DG01955  Corticosteroid > DG02068  Glucocorticoid > DG00012  Hydrocortisone
Drug groups > Metabolizing enzyme substrate > DG01633  CYP3A/CYP3A4 substrate > DG00012  Hydrocortisone
Target-based classification of drugs > Nuclear receptors > Estrogen like receptors > 3-Ketosteroid receptor > NR3C1 (GR)
Drugs listed in the Japanese Pharmacopoeia > Chemicals
Drug metabolizing enzymes and transporters [br08309.html] > Drug metabolizing enzymes

[Comment]
Same as: C12888
ATC code: A01AC03 A07EA02 C05AA01 D07AA02 D07XA01 H02AB09 S01BA02 S01CB03 S02BA01
Chemical structure group: DG00012
Product (DG00012): D00088<JP/US> D00165<US> D00977<JP> D00978<JP/US> D01619<JP/US> D01886<JP> D02288<US>

[Cross-references]
CAS: 2203-97-6
PubChem: 7848505
ChEBI: 31677
LigandBox: D01442
J-GLOBAL: J7.358J
